Reaction: PMF [side 1] + L-asparagine [side 2] = PMF [side 2] + L-asparagine [side 1]
Mass and charge balanced. Transport between compartments.
Compounds:
- PMF (MNXM01; mnx:PMF), H, charge 1, SMILES [H+]
- L-asparagine (MNXM1107821; chebi:58048), C4H8N2O3, charge 0, SMILES NC(=O)C[C@H]([NH3+])C(=O)[O-]

The same reaction in each source database:
- BiGG: H+ [cytosol] + L-Asparagine [vacuole] = L-Asparagine [cytosol] + H+ [vacuole]
- Rhea: L-asparagine(in) + H(+)(out) = L-asparagine(out) + H(+)(in)
- ModelSEED: H+ [outside] + L-Asparagine [inside] = H+ [inside] + L-Asparagine [outside]

Names: L asparagine transport in via proton antiport vacuolar; L-asparagine transport in via proton antiport (vacuolar); ASNt6; L-asparagine transport in via proton antiport

Source identifiers: BiGG ASNt6, Rhea 28975, ModelSEED rxn13229
MetaNetX MNXR96067
